Automatic matches of the figure's words to Homo sapiens gene names (unchecked): ME1, HMGB1, TLR2, TLR4, MYD88, MAL, IL1B, CD14, IL18

Caption: (A–B) The propose mechanism of BD-induced release of endogenous DAMPs that elicit the inflammatory cytokines is based on the results of present study in both in vitro and animal studies. BD = brain death; DAMPs = damage-associated molecular patterns; HMGB = high mobility group box 1; BDEX = brain death extraction; TLR = toll-like receptor; IL = interleukin; TNF-α = tumor necrosis factor alpha; IFN-γ = interferon gamma; iNOS = inducible nitric oxide synthase; NF-κB = nuclear factor-κB;
Paper: Melatonin attenuated brain death tissue extract-induced cardiac damage by suppressing DAMP signaling. Pei-Hsun Sung, et al. Oncotarget. 2018 Jan 9;9(3):3531-3548. PMC5790481, Figure 13
Pathway figure: Melatonin attenuated brain death tissue extract-induced cardiac damage by suppressing DAMP signaling
